MNXR118889: aromatase

Reaction: formate + 3 an oxidized flavin + estrone + 4 H2O = 3 a reduced flavin + androst-4-ene-3,17-dione + 3 O2
Not balanced or not checked.
Compounds:
- formate (MNXM39; chebi:15740), CHO2, charge -1, SMILES [H]C(=O)[O-]
- an oxidized flavin (MNXM729100; chebi:60531), C12H8N4O2*, charge -1, SMILES [*]N1C2=CC(C)=C(C)C=C2N=C2C(=O)[N-]C(=O)N=C21
- estrone (MNXM734122; chebi:17263), C18H22O2, charge 0, SMILES C[C@]12CC[C@@H]3C4=C(C=C(O)C=C4)CC[C@H]3[C@@H]1CCC2=O
- H2O (WATER; mnx:WATER), H2O, charge 0, SMILES [H]O[H]
- a reduced flavin (MNXM728238; chebi:62787), C12H11N4O2*, charge 0, SMILES [*]N1C2=CC(C)=C(C)C=C2NC2=C1NC(=O)NC2=O
- androst-4-ene-3,17-dione (MNXM730402; chebi:16422), C19H26O2, charge 0, SMILES C[C@]12CCC(=O)C=C1CC[C@@H]1[C@@H]2CC[C@]2(C)C(=O)CC[C@@H]12
- O2 (MNXM735438; chebi:15379), O2, charge 0, SMILES O=O
EC numbers: 1.14.14.14 (aromatase)

The same reaction in each source database:
- MetaCyc RXN-14746: androstenedione + 3 a reduced [NADPH-hemoprotein reductase] + 3 dioxygen => estrone + 3 an oxidized [NADPH-hemoprotein reductase] + 4 H2O + formate + H+
